Mouse Umod PMID:21081491
GO-CAM causal activity model. Organism: Mus musculus, Homo sapiens.
Gene products: KCNJ1, Kcnj1, UMOD, Umod

Activities:
1. activity of Umod [mutant phenotype: PMID 21081491]
   is causally upstream of or within protein localization to vacuole [mutant phenotype: PMID 21081491]

2. activity of KCNJ1 [direct assay: PMID 21081491]
   is causally upstream of or within gene expression [direct assay: PMID 21081491]

3. activity of Kcnj1 [mutant phenotype: PMID 21081491]
   is causally upstream of or within gene expression [mutant phenotype: PMID 21081491]

4. activity of KCNJ1 [direct assay: PMID 21081491]
   is causally upstream of or within monoatomic ion transport [direct assay: PMID 21081491]

5. protein binding, enabled by UMOD [physical interaction: PMID 21081491]

6. protein binding, enabled by KCNJ1 [physical interaction: PMID 21081491]
Other statements:
- KCNJ1 (active in cell surface) [direct assay: PMID 21081491]